References for The Ionomycin (Ionomycin) Family (TC 2.B.6)
==========================================================

Bennett, J.P., S. Cockcroft and B.D.Gomperts. Ionomycin stimulates mast cell histamine secretion by forming a lipid-soluble calcium complex. Nature 282: 851-853.
Erdahl, W.L., C.J. Chapman, R.W. Taylor, and D.R. Pfeiffer. (2000). Ionomycin, a carboxylic acid ionophore, transports Pb(2+) with high selectivity. J. Biol. Chem. 275: 7071-7079.
Liu, W.C., D.S. Slusarchyk, G. Astle, W.H. Trejo, N.E. Brown and E. Meyers (1978). Ionomycin, a new polyether antibiotic. J. Antibiot. 9: 815-819.
Norozi-Hafshejani, M., M. Tavalaee, L. Azadi, M. Bahadorani, and M.H. Nasr-Esfahani. (2018). Effects of assisted oocyte activation with calcium- ionophore and strontium chloride on ICSI outcomes. Iran J Basic Med Sci 21: 1109-1117.